Ornithine Aminotransferase Deficiency (OAT Deficiency)
Source: PathBank, through Pathway Commons. Organism: Homo sapiens.
Genes (24): ALDH4A1, ARG1, ASL, ASS1, CKB, CPS1, DAO, EGLN1, EGLN2, EGLN3, EPRS1, GAMT, GATM, GLUD1, GOT1, NOS1, OAT, OTC, P4HA3, PRODH, PYCR2, RARS1, RARS2, SLC25A15
Small molecules (42): (N(omega)-L-arginino)succinic acid; 1-pyrroline-2-carboxylic acid; 1-pyrroline-3-hydroxy-5-carboxylic acid; 1-pyrroline-5-carboxylic acid; 2-oxoglutaric acid; 4-hydroxy-1-pyrroline-2-carboxylic acid; 4-hydroxy-2-oxoglutaric acid; 4-hydroxy-L-glutamate(2-); ADP; ATP; D-proline; L-4-hydroxyglutamic semialdehyde; L-arginine; L-aspartic acid; L-citrulline; L-glutamic 5-semialdehyde; L-glutamic acid; L-ornithine; L-proline; N(5)-[(hydroxyamino)(imino)methyl]-L-ornithine; N-phosphocreatine; NAD(+); NADH; S-adenosyl-L-homocysteine; S-adenosyl-L-methionine; adenosine 5'-monophosphate; ammonia; carbamoyl phosphate; carbon dioxide; creatine; diphosphate(4-); fumaric acid; glycine; guanidinoacetic acid; hydrogen peroxide; nitric oxide; oxaloacetic acid; phosphoric acid; succinic acid; trans-4-hydroxy-L-proline; urea; water
These relations were computed from reaction records, so a cited paper may support only one of the underlying steps.

Binary relations derived from the pathway's reactions:
- ALDH4A1 catalyses a step that precedes the step catalysed by CPS1, GLUD1, PRODH; OAT [PMID 454616, 1737786, 2088925, 3944130, 6819292, 8621661 and 3 more].
- ARG1 catalyses a step that precedes the step catalysed by SLC25A15 [PMID 1008818, 2241902, 2515788, 7649538, 10369256, 12807890 and 3 more].
- ASL catalyses a step that precedes the step catalysed by ARG1 [PMID 1008818, 2241902, 2263616, 2515788, 3463959, 6784763 and 5 more]; RARS1 [PMID 2263616, 6784763, 9256435, 16055448]; RARS2 [PMID 6784763].
- ASS1 catalyses a step that precedes the step catalysed by ASL [PMID 518841, 2263616, 6766737, 6784763, 9256435, 17496144 and 3 more]; EPRS1.
- CPS1 catalyses a step that precedes the step catalysed by OTC [PMID 893420, 3782067, 6249820, 6372096, 7248316, 10347186 and 3 more].
- Each of EGLN1, EGLN2, EGLN3, P4HA3 catalyses a step that precedes the step catalysed by PYCR2.
- GAMT catalyses a step that precedes the step catalysed by CKB [PMID 2001229, 2324105, 2883200, 2914937, 3034271, 4524644 and 7 more].
- GATM catalyses a step that precedes the step catalysed by OAT [PMID 3800397, 6819292]; OTC [PMID 893420, 3782067, 3800397]; RARS1, RARS2.
- GLUD1 catalyses a step that precedes the step catalysed by ALDH4A1, CPS1; OAT [PMID 429360, 1737786, 6819292, 9514741, 11903050, 12054821].
- GOT1 catalyses a step that precedes the step catalysed by EGLN1, EGLN2, EGLN3, P4HA3.
- OAT catalyses a step that precedes the step catalysed by ALDH4A1 [PMID 454616, 2088925, 3944130, 6819292, 8621661, 9514741 and 2 more]; GATM; GLUD1 [PMID 429360, 1737786, 6819292, 9514741, 11903050, 12054821]; OTC [PMID 1737786, 6372096, 6819292, 9514741, 11237854, 12538786].
- OTC catalyses a step that precedes the step catalysed by SLC25A15 [PMID 6372096, 10369256, 11237854, 12538786, 12807890, 12948741 and 1 more].
- PRODH catalyses a step that precedes the step catalysed by ALDH4A1 [PMID 8621661, 9700195, 10192398].
- Each of RARS1, RARS2 catalyses a step that precedes the step catalysed by EPRS1.
- SLC25A15 catalyses a step that precedes the step catalysed by ASS1 [PMID 518841, 10369256, 12807890, 12948741, 17496144, 18263583 and 2 more]; GATM [PMID 8547310, 14598172]; OAT [PMID 9514741, 14598172]; OTC [PMID 6372096, 10369256, 11237854, 12538786, 12807890, 12948741 and 1 more].
- Each of 1-pyrroline-5-carboxylic acid, 1-pyrroline-3-hydroxy-5-carboxylic acid is consumed under control of ALDH4A1, PRODH.
- water is consumed under control of ALDH4A1, CPS1, GLUD1.
- S-adenosyl-L-methionine is consumed under control of GAMT [PMID 2001229].
- ATP is consumed under control of CPS1, RARS1, RARS2.
- glycine is consumed under control of GATM [PMID 8547310].
- (N(omega)-L-arginino)succinic acid is consumed under control of ASL.
- L-ornithine is consumed under control of GATM, OAT, OTC.
- NAD(+) is consumed under control of ALDH4A1, GLUD1.
- L-glutamic acid is consumed under control of ALDH4A1, GLUD1, OAT.
- Each of ammonia, carbon dioxide is consumed under control of CPS1.
- D-proline is consumed under control of DAO [PMID 16141519].
- 4-hydroxy-L-glutamate(2-) is consumed under control of ALDH4A1, GOT1, PRODH.
- guanidinoacetic acid is consumed under control of GAMT [PMID 2001229, 8651275]; GATM [PMID 8547310].
- Each of L-citrulline, L-aspartic acid is consumed under control of ASS1.
- L-arginine is consumed under control of ARG1, GATM, NOS1, RARS1, RARS2.
- NADH is consumed under control of ALDH4A1.
- creatine is consumed under control of CKB [PMID 2883200, 3034271].
- L-proline is consumed under control of EGLN1, EGLN2, EGLN3, EPRS1, P4HA3, PYCR2; PRODH [PMID 10192398].
- L-glutamic 5-semialdehyde is consumed under control of ALDH4A1; OAT [PMID 9514741].
- carbamoyl phosphate is consumed under control of OTC.
- trans-4-hydroxy-L-proline is consumed under control of DAO, PRODH, PYCR2.
- L-4-hydroxyglutamic semialdehyde is consumed under control of PRODH.
- oxaloacetic acid is consumed under control of GOT1.
- 2-oxoglutaric acid is consumed under control of EGLN1, EGLN2, EGLN3, OAT, P4HA3.
- 1-pyrroline-5-carboxylic acid is used to produce L-glutamic 5-semialdehyde, L-glutamic acid, L-proline, NADH.
- water is used to produce 2-oxoglutaric acid, ADP, L-glutamic acid, NADH, ammonia, carbamoyl phosphate, phosphoric acid.
- S-adenosyl-L-methionine is used to produce S-adenosyl-L-homocysteine [PMID 1528988, 1594447, 1847521, 1965190, 2001229, 2403362 and 29 more]; creatine [PMID 2001229].
- ATP is used to produce ADP, adenosine 5'-monophosphate, carbamoyl phosphate, diphosphate(4-), phosphoric acid.
- glycine is used to produce L-ornithine; guanidinoacetic acid [PMID 8547310].
- (N(omega)-L-arginino)succinic acid is used to produce L-arginine, fumaric acid.
- L-ornithine is used to produce L-arginine, L-citrulline, L-glutamic 5-semialdehyde, L-glutamic acid, glycine.
- NAD(+) is used to produce 2-oxoglutaric acid, L-glutamic acid, NADH, ammonia.
- L-glutamic acid is used to produce 1-pyrroline-5-carboxylic acid, 2-oxoglutaric acid, L-ornithine, NAD(+), NADH, ammonia, water.
- Each of ammonia, carbon dioxide is used to produce ADP, carbamoyl phosphate, phosphoric acid.
- D-proline is used to produce 1-pyrroline-2-carboxylic acid, ammonia; hydrogen peroxide [PMID 16141519].
- 4-hydroxy-L-glutamate(2-) is used to produce 4-hydroxy-2-oxoglutaric acid, L-4-hydroxyglutamic semialdehyde, L-aspartic acid.
- guanidinoacetic acid is used to produce glycine [PMID 8547310]; L-arginine; S-adenosyl-L-homocysteine, creatine [PMID 2001229].
- Each of L-citrulline, L-aspartic acid is used to produce (N(omega)-L-arginino)succinic acid, adenosine 5'-monophosphate.
- L-arginine is used to produce L-ornithine, N(5)-[(hydroxyamino)(imino)methyl]-L-ornithine, adenosine 5'-monophosphate, diphosphate(4-), guanidinoacetic acid, urea; nitric oxide [PMID 10376602, 10376603, 10908731, 11029009, 11029403, 11044445 and 13 more].
- NADH is used to produce 1-pyrroline-5-carboxylic acid, NAD(+), water.
- creatine is used to produce N-phosphocreatine.
- L-proline is used to produce 1-pyrroline-5-carboxylic acid, D-proline, succinic acid; adenosine 5'-monophosphate [PMID 911815, 1874447, 1998498, 2176490, 2785919, 3170595 and 23 more]; trans-4-hydroxy-L-proline [PMID 2543975, 3034602, 12714038].
- L-glutamic 5-semialdehyde is used to produce 1-pyrroline-5-carboxylic acid, 2-oxoglutaric acid, L-glutamic acid, L-ornithine.
- carbamoyl phosphate is used to produce L-citrulline.
- trans-4-hydroxy-L-proline is used to produce 1-pyrroline-3-hydroxy-5-carboxylic acid, 4-hydroxy-1-pyrroline-2-carboxylic acid, ammonia, hydrogen peroxide.
- 1-pyrroline-3-hydroxy-5-carboxylic acid is used to produce 4-hydroxy-L-glutamate(2-), L-4-hydroxyglutamic semialdehyde, trans-4-hydroxy-L-proline.
- L-4-hydroxyglutamic semialdehyde is used to produce 1-pyrroline-3-hydroxy-5-carboxylic acid, 4-hydroxy-L-glutamate(2-).
- oxaloacetic acid is used to produce 4-hydroxy-2-oxoglutaric acid, L-aspartic acid.
- 2-oxoglutaric acid is used to produce L-glutamic 5-semialdehyde, L-glutamic acid, succinic acid, trans-4-hydroxy-L-proline.
- ALDH4A1 controls production of 1-pyrroline-5-carboxylic acid, 4-hydroxy-L-glutamate(2-), L-glutamic acid, NAD(+), NADH, water; L-4-hydroxyglutamic semialdehyde [PMID 15849464].
- ARG1 controls production of L-ornithine; urea [PMID 1008818, 2241902, 2515788, 7649538, 16141327].
- ASL controls production of L-arginine, fumaric acid.
- ASS1 controls production of (N(omega)-L-arginino)succinic acid, adenosine 5'-monophosphate.
- CKB controls production of N-phosphocreatine.
- CPS1 controls production of ADP, carbamoyl phosphate, phosphoric acid.
- DAO controls production of 1-pyrroline-2-carboxylic acid, 4-hydroxy-1-pyrroline-2-carboxylic acid, ammonia; hydrogen peroxide [PMID 8103425, 9153402, 16141519, 16616139, 17088322].
- Each of EGLN1, EGLN2, EGLN3, P4HA3 controls production of succinic acid, trans-4-hydroxy-L-proline.
- EPRS1 controls production of adenosine 5'-monophosphate.
- GAMT controls production of S-adenosyl-L-homocysteine, creatine [PMID 2001229].
- GATM controls production of glycine [PMID 8547310]; L-arginine, L-ornithine; guanidinoacetic acid [PMID 8547310, 9148748, 9218780, 11555793].
- GLUD1 controls production of 2-oxoglutaric acid, NADH, ammonia.
- GOT1 controls production of 4-hydroxy-2-oxoglutaric acid, L-aspartic acid.
- NOS1 controls production of nitric oxide [PMID 7526779, 8782602, 8879752, 9173876, 10206825, 10956627 and 8 more]; N(5)-[(hydroxyamino)(imino)methyl]-L-ornithine.
- OAT controls production of 2-oxoglutaric acid, L-glutamic acid, L-ornithine; L-glutamic 5-semialdehyde [PMID 9514741].
- OTC controls production of L-citrulline [PMID 6372096, 12538786].
- PRODH controls production of 1-pyrroline-3-hydroxy-5-carboxylic acid, 1-pyrroline-5-carboxylic acid, 4-hydroxy-L-glutamate(2-), L-4-hydroxyglutamic semialdehyde, L-proline, trans-4-hydroxy-L-proline.
- PYCR2 controls production of 1-pyrroline-3-hydroxy-5-carboxylic acid, 1-pyrroline-5-carboxylic acid.
- Each of RARS1, RARS2 controls production of adenosine 5'-monophosphate, diphosphate(4-).
- 1-pyrroline-5-carboxylic acid reacts with NAD(+), water.
- water reacts with ATP, L-glutamic acid, NAD(+), ammonia; carbon dioxide [PMID 7011879, 7574487, 7672338, 10677517, 10938543, 11101628 and 10 more].
- S-adenosyl-L-methionine reacts with guanidinoacetic acid [PMID 2001229].
- ATP reacts with L-arginine, ammonia, carbon dioxide.
- glycine reacts with L-arginine.
- L-ornithine reacts with 2-oxoglutaric acid, carbamoyl phosphate, guanidinoacetic acid.
- NAD(+) reacts with L-glutamic acid.
- L-glutamic acid reacts with L-glutamic 5-semialdehyde, NADH.
- ammonia reacts with carbon dioxide.
- 4-hydroxy-L-glutamate(2-) reacts with oxaloacetic acid.
- L-citrulline reacts with L-aspartic acid.
- L-proline reacts with 2-oxoglutaric acid.
- SLC25A15 controls transport of the chemical L-ornithine; L-citrulline [PMID 14598172].